One subsystem of Konduru2020 - Genome-scale metabolic reconstruction and in silico analysis of rice leaf blight pathogen, Xanthomonas oryzae (BioModels MODEL1912100001), a genome-scale metabolic model of Xanthomonas oryzae: 1 reaction and 1 gene.

1. ENNOOR, EC 1.13.12.16
   Ethylnitronate + Reduced FMN + O2 ⇌ Acetaldehyde + FMN + H2O + Nitrite  (cytosol or cell or cytosol)
   Genes: XOO1323

Subsystem: Nitrogen metabolism